MNXR142619: Transport of 5-oxoprolinate

Reaction: 2 Na(+) [side 1] + 5-oxo-L-proline [side 1] = 2 Na(+) [side 2] + 5-oxo-L-proline [side 2]
Mass and charge balanced. Transport between compartments.
Compounds:
- Na(+) (MNXM27; chebi:29101), Na, charge 1, SMILES [Na+]
- 5-oxo-L-proline (MNXM722719; chebi:58402), C5H6NO3, charge -1, SMILES O=C1CC[C@@H](C(=O)[O-])N1

The same reaction in each source database:
- BiGG 5OXPROt (Transport of 5-oxoprolinate): 2 Sodium [cytosol] + 5-Oxoproline [cytosol] = 2 Sodium [extracellular] + 5-Oxoproline [extracellular]
- Rhea 72971: 5-oxo-L-proline(out) + 2 Na(+)(out) = 5-oxo-L-proline(in) + 2 Na(+)(in)
- VMH 5OXPROt: 2 Sodium [extracellular] + 5-oxoprolinate [extracellular] => 2 Sodium [cytosol] + 5-oxoprolinate [cytosol]
